Pathway figure: Endogenous Melatonin in Resistance to Botrytis cinerea Infection in an Arabidopsis Model
Paper: Roles of Endogenous Melatonin in Resistance to Botrytis cinerea Infection in an Arabidopsis Model. Ying Zhu, et al. Front Plant Sci. 2021;12:683228. PMC8256269, F6

Caption: Schematic model of the role of melatonin in plant resistance to B. cinerea infection. Under B. cinerea Infection, endogenous melatonin content increases and decreased transcript levels of JAZ1 and MYC2, which are two negative genes in the JA signaling pathway. Increasing Increased melatonin content also reduces ROS level by stimulating antioxidant system enzyme genes. The increase of melatonin content leads to the upregulation of WRKY33 and defense genes (PRs, PDF1.2) expression.
